Category: SPATA31
Organism: Homo sapiens
Source: UniProt family, family

Members (15):
1. SPATA31A1, SPATA31A3, SPATA31A5, SPATA31A6, SPATA31A7, SPATA31C1, SPATA31C2, SPATA31D1, SPATA31D3, SPATA31D4, SPATA31E1, SPATA31F1, SPATA31F2P, SPATA31F3, SPATA31J1